Relations of Homo sapiens TXNL4B in Comparative Toxicogenomics Database, through Pathway Commons
This database curates links between chemicals and genes. Its gene-to-gene pairs are inferred by rule, often only because both genes are linked to the same chemical, so the cited papers may not show a direct effect.

TXNL4B has its expression controlled by NOG [PMID 27188386].
TXNL4B is affected by (-)-epigallocatechin 3-gallate [PMID 22079256]; CGP 52608 [PMID 28238834]; N(alpha)-methyl-L-tryptophan [PMID 31054353]; T-2 toxin [PMID 34581912]; acrolein [PMID 32699268]; acrylamide [PMID 32763439]; aflatoxin B1 [PMID 27153756]; alpha-pinene [PMID 32699268]; aristolochic acid A [PMID 33212167]; bisphenol A [PMID 22574217]; cisplatin [PMID 27392435]; cyclosporin A [PMID 27989131]; cypermethrin [PMID 27704156]; dorsomorphin [PMID 27188386]; doxorubicin [PMID 29803840]; emodin [PMID 16045814]; ethyl methanesulfonate [PMID 23649840]; formaldehyde [PMID 23649840]; leflunomide [PMID 28988120]; methyl methanesulfonate [PMID 23649840]; methylisothiazolinone [PMID 31629900]; methylmercury chloride [PMID 28001369]; nickel atom [PMID 24768652, 25583101]; ozone [PMID 32699268]; paracetamol [PMID 26690555, 33387578].
TXNL4B is affected by picoxystrobin [PMID 33512557]; potassium chromate [PMID 22079256]; rotenone [PMID 29955902, 33512557]; urethane [PMID 28818685]; valproic acid [PMID 23179753, 25979313, 26272509, 27188386]; volatile organic compound [PMID 32699268].
TXNL4B is in a complex with RORA.